MNXR121264: reaction in the MetaNetX namespace

Reaction: a [DNA ligase]-N6-(5'-adenylyl)-L-lysine + 2 H(+) + beta-nicotinamide D-ribonucleotide = a [DNA ligase]-L-lysine + NAD(+)
Mass and charge balanced.
Compounds:
- a [DNA ligase]-N6-(5'-adenylyl)-L-lysine (MNXM162645; metacycM:DNA-Ligase-L-lysine-adenylate), C16H23N7O7P*2, charge -1, SMILES [*]N[C@@H](CCCCNP(=O)([O-])OC[C@H]1O[C@@H](N2C=NC3=C(N)N=CN=C32)[C@H](O)[C@@H]1O)C([*])=O
- H(+) (MNXM1; mnx:PROTON), H, charge 1, SMILES [H+]
- beta-nicotinamide D-ribonucleotide (MNXM355; chebi:14649), C11H14N2O8P, charge -1, SMILES NC(=O)C1=C[N+]([C@@H]2O[C@H](COP(=O)([O-])[O-])[C@@H](O)[C@H]2O)=CC=C1
- a [DNA ligase]-L-lysine (MNXM162742; metacycM:DNA-Ligase-L-lysine), C6H13N2O*2, charge 1, SMILES [*]N[C@@H](CCCC[NH3+])C([*])=O
- NAD(+) (MNXM8; chebi:57540), C21H26N7O14P2, charge -1, SMILES NC(=O)C1=CC=C[N+]([C@@H]2O[C@H](COP(=O)([O-])OP(=O)([O-])OC[C@H]3O[C@@H](N4C=NC5=C4N=CN=C5N)[C@H](O)[C@@H]3O)[C@@H](O)[C@H]2O)=C1

The same reaction in each source database:
- MetaCyc RXN-17920: NAD+ + a [DNA ligase]-L-lysine => a [DNA ligase]-N6-(5'-adenylyl)-L-lysine + beta-nicotinamide D-ribonucleotide + 2 H+
